α-cyclopiazonate biosynthesis

4 reactions in ModelSEED biochemistry, ordered through shared intermediates.

1. cAATRP synthetase (rxn46796): ATP + L-Tryptophan + Acetoacetyl-ACP <=> PPi + AMP + 2 H+ + ACP + alpha-acetyl-gamma-(beta-indolyl)methyltetramate
2. cAATRP prenyltransferase (rxn41499): DMAPP + alpha-acetyl-gamma-(beta-indolyl)methyltetramate => PPi + beta-Cyclopiazonate
3. beta-cyclopiazonate:acceptor oxidoreductase (cyclizing) (rxn19228): beta-Cyclopiazonate + Acceptor <=> alpha-Cyclopiazonate + Donor-H2. EC 1.21.99.1
4. [acyl-carrier-protein]-S-acyl-S-malonyltransferase (rxn47954): Acetyl-CoA + H+ + Malonyl-CoA + ACP <=> 2 CoA + CO2

Classes: Alkaloid Biosynthesis; Nitrogen-Containing Secondary Compound Biosynthesis; Secondary Metabolite Biosynthesis